G1/S transition and G1/S checkpoint induction
Understanding the limitations of radiation-induced cell cycle checkpoints. Dorothee Deckbar, et al. Crit Rev Biochem Mol Biol. 2011 Aug;46(4):271-283. PMC3171706, Figure 1

G1/S transition and G1/S checkpoint induction. The transition from G1 to S phase is initiated by the increasing mitogen-stimulated activity of CyclinD/Cdk4/6 which phosphorylates pRb resulting in the initial release of the E2F transcription factor. This activates a positive feedback loop rendering cell cycle progression independent of mitogenic stimulation, an event that has been termed restriction point (R-point; blue arrow). The feedback loop involves the upregulation of CyclinE which, in complex with Cdk2, further stimulates E2F release and the transcription of genes necessary for S phase. After full pRb phosphorylation, all E2F is released and cells are unable to respond to DNA damage via ATM-dependent checkpoint induction (red arrow). In parallel to pRb phosphorylation, replication origins are licensed and the pre-replication complex (pre-RC) is formed. Again, through the activity of CyclinE/Cdk2, Cdc45 is loaded onto the chromatin forming the pre-initiation complex (pre-IC) which is required for polymerase recruitment. After double-strand break (DSB) induction, two parallel checkpoint pathways target the activity of Cyclin/Cdk complexes (indicated in blue symbols). The slower pathway involves the stabilization of p53 and transcriptional upregulation of p21 which binds and inhibits the Cyclin/Cdk complexes. The faster pathway acts via the activation of Chk2 and the inactivation of Cdc25. Thus, inhibitory phosphates of the CyclinE/Cdk2 complex can no longer be removed. The indicated times are estimations and may vary considerably between cell types (see text for details). (See colour version of this figure online at www.informahealthcare.com/bmg)

Automatic matches of the figure's words to Homo sapiens gene names (unchecked): ATM, MDM2, CDK4, CDK2, MCM4, MCM7, MCM3, MCM2, MCM5, MCM6, CDT1, ORC1, CDC6, CDC45
